Regulator: bisphenol F
Type: chemical
Organism: Homo sapiens
Identifier: CHEBI:34575

Targets:
bisphenol F (chemical) up-regulates the activity of AHR by chemical activation. PMID 31995776
bisphenol F (chemical) up-regulates the activity of ESR1 by chemical activation. PMID 31995776
bisphenol F (chemical) down-regulates the activity of AR by chemical inhibition. PMID 31995776